# thioredoxin reductase (Thioredoxin reductase, trxB, UniProt P0A9P4)

Organism: Escherichia coli K-12
EC: 1.8.1.9
Copies in the complex: 2

## Function
Involved in oxidation-reduction process. Thioredoxin + NADP(+) = thioredoxin disulfide + NADPH.

## Reactions catalysed
oxidized thioredoxin  + NADPH + Hydrogen Ion => reduced thioredoxin + NADP